3-phenylpropanoate and 3-(3-hydroxyphenyl)propanoate degradation

Source: MetaCyc pathway diagram

Identifier: PWY0-1277

Processes:
1. O2 + H+ + NADH + 3-phenylpropanoate => 3-(5,6-dihydroxycyclohexa-1,3-dien-1-yl)propanoate + NAD+
   catalysed by: putative 3-phenylpropionate/cinnamate dioxygenase (HcaE, HcaC, HcaF, HcaD)
2. 3-(5,6-dihydroxycyclohexa-1,3-dien-1-yl)propanoate + NAD+ => NADH + H+ + 2,3-DHP
   catalysed by: HcaB
3. O2 + 3-(3-hydroxyphenyl)propanoate + H+ + NADH => NAD+ + H2O + 2,3-DHP
   catalysed by: MhpA
4. O2 + 2,3-DHP => (2Z,4E)-2-hydroxy-6-oxonona-2,4-diene-1,9-dioate + H+
   catalysed by: MhpB (needs or is activated by Fe2+) (inhibited by 5,5'-dithio-bis-2-nitrobenzoate, p-hydroxymercuribenzoate)
5. H2O + (2Z,4E)-2-hydroxy-6-oxonona-2,4-diene-1,9-dioate => succinate + H+ + (2Z)-2-hydroxypenta-2,4-dienoate
   catalysed by: MhpC (inhibited by p-hydroxymercuribenzoate)
6. H2O + (2Z)-2-hydroxypenta-2,4-dienoate => (S)-4-hydroxy-2-oxopentanoate
   catalysed by: CnbE; 2-oxopent-4-enoate hydratase; AhdF (needs or is activated by Mg2+) (inhibited by Hg2+); TodG; MhpD (needs or is activated by Mn2+) (inhibited by oxalate); XylJ
7. (S)-4-hydroxy-2-oxopentanoate <=> pyruvate + acetaldehyde
   catalysed by: 4-hydroxy-2-oxovalerate aldolase; MhpE; CmtG; TodH; DmpG (needs or is activated by Mn2+) (inhibited by Zn2+, NADH); XylK
8. NAD+ + acetaldehyde + coenzyme A <=> acetyl-CoA + H+ + NADH
   catalysed by: 133318 [chloroplast]; TodI; aldehyde dehydrogenase; AdhE; AdhE (needs or is activated by 3-pyridinecarboxaldehyde adenine dinucleotide, NAD+, a thiol, Fe2+) (inhibited by guaiacol, benzaldehyde, ADP-D-ribose, AMP); DmpF; acetaldehyde dehydrogenase; CmtH; MhpF; EutE
